# KCNIP3
Organism: Homo sapiens
Identifier: Q9Y2W7
Protein name: Calsenilin

Regulation collected from pathway and interaction resources:
1. CASP3 (Caspase-3) acts on KCNIP3 [ACSN, HPRD, SPIKE; PMID 12217801, 11278424, 16189514]
2. CREM (cAMP-responsive element modulator) inhibits KCNIP3 [CA1, Cui2007, HPRD, SPIKE, Wang; PMID 11094064, 12198160, 16189514]
3. CSNK1A1 (Casein kinase I isoform alpha) acts on KCNIP3 [PhosphoPoint, PhosphoSite, iPTMnet, phosphoELM; PMID 12837631]
4. GRK2 (G protein-coupled receptor kinase 2) acts on KCNIP3 [PhosphoSite, iPTMnet; PMID 17102134]
5. Signalling regulators without a cited paper, each activates KCNIP3: RPS6KA2 [Wang]
6. AR (Androgen receptor) regulates transcription of KCNIP3 [HTRIdb; PMID 20610535]
7. Phosphorylation at Ser63 by CSNK1A1 [KEA, PhosphoSite, phosphoELM; PMID 12837631]
8. Phosphorylation at Ser95 by GRK2 [PhosphoSite]
9. Binding partners, no direction known: CD177 [HPRD, IntAct, SPIKE; PMID 16189514, 25416956, 32296183, 17145710]; IGF1R [HuRI, IntAct; PMID 25416956, 32296183]; IL6ST [HuRI, IntAct; PMID 32296183]; PSEN1 [BioGRID, HPRD, SPIKE; PMID 10854253, 12207970, 16189514]; PSEN2 [BioGRID, HPRD, SPIKE; PMID 11278424, 9771752, 16189514]

Intercellular roles and location: extracellular, intracellular, plasma membrane, transmembrane
NetPath pathways: Interleukin-3 (IL-3); Thyroid-stimulating hormone (TSH)